Reaction: polyporic acid,NADPH---hemoprotein reductase:oxygen oxidoreductase (ascocorynin-forming)
KEGG reaction R13613

[Equation]
Polyporic acid + [Reduced NADPH---hemoprotein reductase] + Oxygen <=> Ascocorynin + [Oxidized NADPH---hemoprotein reductase] + H2O

[Pathways]
Phenylalanine metabolism (map00360)

[Enzymes]
polyporic acid monooxygenase (EC 1.14.14.196)
